# MDM2 (MDM2 proto-oncogene)

Organism: Homo sapiens
Source: PhosphoSitePlus regulatory sites

Modified sites with a known effect (30):
- S17 phosphorylation: TDGAVTTsQIPASEQ | function: protein degradation; molecular association, regulation; protein conformation; enzymatic activity, induced | protein binding: p53 (induced); p53 (disrupted) | note: S17 phosphorylation gives rise to the 'closed' form of truncated lid.; increases thermostability of the isolated N-terminal domain | PMID 19568783; 21191186; 22815859; 25543083
- S118 phosphorylation: NQQESSDsGTSVSEN | function: protein degradation; molecular association, regulation; ubiquitination | protein binding: FBW1B (induced) | PMID 20708156
- S121 phosphorylation: ESSDSGTsVSENRCH | function: protein degradation; molecular association, regulation; ubiquitination | protein binding: FBW1B (induced) | PMID 20708156
- S157 phosphorylation: SHLVSRPsTSSRRRA | function: enzymatic activity, induced | process: cell cycle regulation; apoptosis, altered | note: increases E3 ligase activity toward p53 and promotes p53 degradation | PMID 15688025
- T158 phosphorylation: HLVSRPStSSRRRAI | function: protein degradation | note: increases MDM2  association with AR via Ser-186 | PMID 23132866
- S166 phosphorylation: SSRRRAIsETEENSD | function: activity, induced; protein degradation; protein stabilization; molecular association, regulation; ubiquitination; intracellular localization; enzymatic activity, induced | process: cell cycle regulation; carcinogenesis, induced; apoptosis, altered; apoptosis, induced; transcription, induced; signaling pathway regulation; translation, altered; cell growth, induced; apoptosis, inhibited; translation, induced | protein binding: 14-3-3 sigma (induced); p53 (induced); 14-3-3 zeta (induced); p300 (induced); ARF1 (induced) | other binding: RNA (induced) | PMID 11504915; 11715018; 15024078; 15169778; 15688025; 18467333; 19008219; 20657550; 22525275; 26636645; 27264869; 27617579; 32453417; 34992144; 36149602; 37179400; 38237679
- K182 acetylation: LSGERQRkRHKSDSI | function: protein stabilization; molecular association, regulation; ubiquitination; intracellular localization; protein conformation | process: apoptosis, inhibited; transcription, inhibited | protein binding: KPNA1 (disrupted); USP7 (induced) | note: decreases MDM2 self-ubiquitination, increases MDM2-ubiquitination activity toward p53 | PMID 28196907
- S186 phosphorylation: RQRKRHKsDSISLSF | function: activity, induced; protein degradation; protein stabilization; molecular association, regulation; ubiquitination; intracellular localization | process: apoptosis, altered; signaling pathway regulation | protein binding: 14-3-3 sigma (induced); 14-3-3 zeta (induced); ER-beta (induced); p300 (induced); ARF1 (induced); AR (induced); CBP (induced) | PMID 11504915; 11715018; 11923280; 18467333; 22349818; 22525275; 23132866; 28196907; 38237679
- S188 phosphorylation: RKRHKSDsISLSFDE | function: molecular association, regulation; protein stabilization; ubiquitination | process: signaling pathway regulation | protein binding: ER-beta (induced); CBP (induced) | PMID 15169778; 22349818
- T218 phosphorylation: SSSESTGtPSNPDLD | function: molecular association, regulation; intracellular localization | protein binding: ARF1 (induced) | note: Arf-dependent nucleolus localization | PMID 25915850
- S240 phosphorylation: GDWLDQDsVSDQFSV | function: activity, induced | note: promotes p53 degradation | PMID 12167711
- S242 phosphorylation: WLDQDSVsDQFSVEF | function: activity, induced | note: promotes p53 degradation | PMID 12167711
- S246 phosphorylation: DSVSDQFsVEFEVES | function: activity, induced | note: promotes p53 degradation | PMID 12167711
- S253 phosphorylation: SVEFEVEsLDSEDYS | function: activity, induced | note: promotes p53 degradation | PMID 12167711
- S256 phosphorylation: FEVESLDsEDYSLSE | function: activity, induced | note: promotes p53 degradation | PMID 12167711
- S260 phosphorylation: SLDSEDYsLSEEGQE | function: activity, induced; protein degradation; molecular association, regulation; ubiquitination; enzymatic activity, induced | protein binding: Rb (disrupted) | note: promotes p53 degradation; stimulates p53 turnover; Rb degradation ; Phosphorylated S260 and S395 and  S260D and S395D mutant peptides inhibited binding of binding of a specific monoclonal antibody raised to Mdm2. Phosphorylation of Mdm2 regulates p53 degradation. | PMID 12167711; 12383858; 19833129; 21990374
- S262 phosphorylation: DSEDYSLsEEGQELS | function: activity, induced | note: promotes p53 degradation | PMID 12167711
- S269 phosphorylation: SEEGQELsDEDDEVY | function: molecular association, regulation | process: cell growth, altered | protein binding: Rb (disrupted) | other binding: RNA (disrupted) | note: decreases ability to bind poly-G RNA | PMID 15703839
- Y276 phosphorylation: SDEDDEVyQVTVYQA | function: molecular association, regulation; intracellular localization | protein binding: p14ARF (induced) | note: contributes to Hdm2-mediated turnover of p53 | PMID 16702947
- Y281 phosphorylation: EVYQVTVyQAGESDT | function: protein stabilization | process: transcription, inhibited | protein binding: UBE2M (induced) | note: stabilization of p53 levels, neddylated-P53, represses p53-mediated maspin gene expression | PMID 25624478
- Y302 phosphorylation: PEISLADyWKCTSCN | domain zf-RanBP | function: protein stabilization | process: transcription, inhibited | protein binding: UBE2M (induced) | note: stabilization of p53 levels, neddylated-P53, represses p53-mediated maspin gene expression | PMID 25624478
- T351 phosphorylation: KAKLENStQAEEGFD | function: intracellular localization | note: phosphorylation inhibits MDM2 recruitment to chromatin | PMID 27264869
- S386 phosphorylation: DDKITQAsQSQESED | function: molecular association, regulation; ubiquitination; enzymatic activity, inhibited; protein conformation | protein binding: MDM2 (disrupted); p53 (disrupted) | note: oligomerization inhibited; phospho-mimic mutant is defective for p53 poly-ubiquitination | PMID 19816404; 21986495
- Y394 phosphorylation: QSQESEDySQPSTSS | process: apoptosis, induced; transcription, altered | PMID 12110584
- S395 phosphorylation: SQESEDYsQPSTSSS | function: protein degradation; protein stabilization; molecular association, regulation; ubiquitination; intracellular localization; enzymatic activity, inhibited; protein conformation | process: cell cycle regulation; carcinogenesis, inhibited; cell growth, inhibited; signaling pathway regulation; translation, induced | protein binding: Rb (induced); p53 (disrupted) | other binding: RNA (induced) | note: prevents E2F1 mRNA interaction; induces TP53 stabilization; induces binding to p53 mRNA;  induces MDM2 p53 pathway; induce its RNA binding conformation, but also to govern MDM4 binding to p53 mRNA | PMID 12383858; 17936559; 21986495; 24813712; 27215386; 31163228; 31652301; 32453417; 33400740; 33683975; 35674210
- S407 phosphorylation: SSSIIYSsQEDVKEF | function: molecular association, regulation; enzymatic activity, inhibited; protein conformation | protein binding: p53 (disrupted) | note: oligomerization inhibited | PMID 21986495
- T419 phosphorylation: KEFEREEtQDKEESV | function: molecular association, regulation; enzymatic activity, inhibited; protein conformation | protein binding: p53 (disrupted) | note: oligomerization inhibited | PMID 21986495
- S425 phosphorylation: ETQDKEEsVESSLPL | function: molecular association, regulation; enzymatic activity, inhibited; protein conformation | protein binding: p53 (disrupted) | note: oligomerization inhibited | PMID 21986495
- S429 phosphorylation: KEESVESsLPLNAIE | function: protein degradation; protein stabilization; molecular association, regulation; ubiquitination; enzymatic activity, inhibited; protein conformation | protein binding: MDM2 (disrupted); ubiquitin (induced); UBE2D2 (induced); p53 (disrupted) | note: oligomerization inhibited; induces MDM2 autodegradation/ induces auto ubiquitination of MDM2; phospho-mimic mutant is defective for p53 poly-ubiquitination;  enhancing p53 stabilization | PMID 19816404; 21986495; 32350255
- K446 sumoylation: VICQGRPkNGCIVHG | domain zf-C3HC4_3 | function: protein degradation; protein stabilization; ubiquitination; enzymatic activity, induced | process: apoptosis, inhibited | note: prevents ubiquitination of itself and induces ubiquitination of p53 thus stabilizing itself but causing degradation of p53 | PMID 10892746

Protein type: EC 6.3.2.-; EC 6.3.2.19; Inhibitor; Ligase; NEDDYLATION LIGASE; Neddylation Ligase; Nucleolus; Oncoprotein; UBIQUITIN LIGASE; Ubiquitin conjugating system; Ubiquitin ligase
UniProt: Q00987
